Reaction: 2-keto-D-xylose + H2O2 = aldehydo-D-xylose + O2
Mass and charge balanced.
Compounds:
- 2-keto-D-xylose (MNXM1105852; chebi:46675), C5H8O5, charge 0, SMILES O=CC(=O)[C@@H](O)[C@H](O)CO
- H2O2 (MNXM732620; chebi:16240), H2O2, charge 0, SMILES [H]OO[H]
- aldehydo-D-xylose (MNXM734573; chebi:15936), C5H10O5, charge 0, SMILES O=C[C@H](O)[C@@H](O)[C@H](O)CO
- O2 (MNXM735438; chebi:15379), O2, charge 0, SMILES O=O

The same reaction in each source database:
- SABIO-RK: O2 + D-Xylose = H2O2 + D-Xylosone

Names: pyranose oxidase; glucose oxidase
EC numbers: 1.1.3.10 (pyranose oxidase); 1.1.3.4 (glucose oxidase)
Source identifiers: SABIO-RK 7945
MetaNetX MNXR133569
